Olfr615 (MGI:MGI:3030449)
Organism: Mus musculus
Type: Gene Ontology causal activity model

Annotated activities:
- Or51ah3 acts causally upstream of or within sensory perception of smell [sequence alignment: PMID 14611657]
- Or51ah3 acts causally upstream of or within G protein-coupled receptor signaling pathway [sequence alignment: PMID 14611657]
- Or51ah3 has olfactory receptor activity [sequence alignment: PMID 14611657]
Other statements:
- Or51ah3 (located in membrane) [sequence alignment: PMID 14611657]